PIAS complex

Organism: Homo sapiens

Subunits
E3 SUMO-protein ligase PIAS1 (PIAS1, UniProt O75925), EC 2.3.2.-. Functions as an E3-type small ubiquitin-like modifier (SUMO) ligase, stabilizing the interaction between UBE2I and the substrate, and as a SUMO-tethering factor. Plays a crucial role as a transcriptional coregulation in various cellular pathways, including the STAT pathway, the p53 pathway and the steroid hormone signaling pathway. In vitro, binds A/T-rich DNA. The effects of this transcriptional coregulation, transactivation or silencing, may vary depending upon the biological context. Together with PRMT1, may repress STAT1 transcriptional activity, in the late phase of interferon gamma (IFN-gamma) signaling. Sumoylates PML (at'Lys-65' and 'Lys-160') and PML-RAR and promotes their ubiquitin-mediated degradation. PIAS1-mediated sumoylation of PML promotes its interaction with CSNK2A1/CK2 which in turn promotes PML phosphorylation and degradation (By similarity). Enhances the sumoylation of MTA1 and may participate in its paralog-selective sumoylation. Plays a dynamic role in adipogenesis by promoting the SUMOylation and degradation of CEBPB (By similarity).
E3 SUMO-protein ligase PIAS2 (PIAS2, UniProt O75928), EC 2.3.2.-. Functions as an E3-type small ubiquitin-like modifier (SUMO) ligase, stabilizing the interaction between UBE2I and the substrate, and as a SUMO-tethering factor. Plays a crucial role as a transcriptional coregulator in various cellular pathways, including the STAT pathway, the p53 pathway and the steroid hormone signaling pathway. The effects of this transcriptional coregulation, transactivation or silencing may vary depending upon the biological context and the PIAS2 isoform studied. However, it seems to be mostly involved in gene silencing. Binds to sumoylated ELK1 and enhances its transcriptional activity by preventing recruitment of HDAC2 by ELK1, thus reversing SUMO-mediated repression of ELK1 transactivation activity. Isoform PIAS2-beta, but not isoform PIAS2-alpha, promotes MDM2 sumoylation. Isoform PIAS2-alpha promotes PARK7 sumoylation. Isoform PIAS2-beta promotes NCOA2 sumoylation more efficiently than isoform PIAS2-alpha. Isoform PIAS2-alpha sumoylates PML at'Lys-65' and 'Lys-160'.
E3 SUMO-protein ligase PIAS3 (PIAS3, UniProt Q9Y6X2), EC 6.3.2.-. Functions as an E3-type small ubiquitin-like modifier (SUMO) ligase, stabilizing the interaction between UBE2I and the substrate, and as a SUMO-tethering factor. Plays a crucial role as a transcriptional coregulation in various cellular pathways, including the STAT pathway and the steroid hormone signaling pathway. Involved in regulating STAT3 signaling via inhibiting STAT3 DNA-binding and suppressing cell growth. Enhances the sumoylation of MTA1 and may participate in its paralog-selective sumoylation.
E3 SUMO-protein ligase PIAS4 (PIAS4, UniProt Q8N2W9), EC 2.3.2.27. Functions as an E3-type small ubiquitin-like modifier (SUMO) ligase, stabilizing the interaction between UBE2I and the substrate, and as a SUMO-tethering factor. Plays a crucial role as a transcriptional coregulation in various cellular pathways, including the STAT pathway, the p53/TP53 pathway, the Wnt pathway and the steroid hormone signaling pathway. Involved in gene silencing. Mediates sumoylation of CEBPA, PARK7, HERC2, MYB, TCF4 and RNF168. In Wnt signaling, represses LEF1 and enhances TCF4 transcriptional activities through promoting their sumoylations. Enhances the sumoylation of MTA1 and may participate in its paralog-selective sumoylation.

Reactions it takes part in
PIAS complex => Deoxyribonucleic acid (DNA)